Data on one enzyme class from the literature (BRENDA)
Reaction and mechanism in Pseudomonas aeruginosa: 2-aminomalonate semialdehyde = 2-aminoacetaldehyde + CO2 ((1b), spontaneous) [Tchigvintsev 2012]; L-serine + NAD+ = 2-aminoacetaldehyde + CO2 + NADH + H+ (overall reaction) [Tchigvintsev 2012]; L-serine + NAD+ = 2-aminomalonate semialdehyde + NADH + H+ ((1a)) [Tchigvintsev 2012]
Natural substrates and products in Pseudomonas aeruginosa: L-serine + NAD+ -> ? (the enzyme might be involved in serine/threonine degradation. Since growth experiments with various nitrogen and carbon sources (including L-serine) reveal no difference between the Pseudomonas aeruginosa wild-type and PA0743 deletion strains, it is suggested hat this organism might contain other (complementing) serine dehydrogenases) [Tchigvintsev 2012]
Substrates and products in Pseudomonas aeruginosa: D-glycerate + NAD+ -> ? [Tchigvintsev 2012]; DL-threonine + NAD+ -> ? [Tchigvintsev 2012]; L-serine + NAD+ -> ? (the enzyme might be involved in serine/methylserine degradation. Since growth experiments with various nitrogen and carbon sources (including L-serine) reveal no difference between the Pseudomonas aeruginosa wild-type and PA0743 deletion strains, it is suggested hat this organism might contain other (complementing) serine dehydrogenases) [Tchigvintsev 2012]; methyl 2,2-dimethyl-3-hydroxypropionate + NAD+ -> ? [Tchigvintsev 2012]
Cofactors in Pseudomonas aeruginosa: NAD+ (the enzyme can also use NADP+ as a cofactor for the oxidation of L-serine, but this activity is significantly lower than that with NAD+ (46%)) [Tchigvintsev 2012]; NADP+ (the enzyme can also use NADP+ as a cofactor for the oxidation of L-serine, but this activity is significantly lower than that with NAD+ (46%)) [Tchigvintsev 2012]
KM in Pseudomonas aeruginosa: 2.4 mM for DL-threonine (pH 11.0, 37°C, wild-type enzyme) [Tchigvintsev 2012]; 2.5 mM for L-serine (pH 11.0, 37°C, wild-type enzyme) [Tchigvintsev 2012]; 3.4 mM for NAD+ (pH 11.0, 37°C, wild-type enzyme) [Tchigvintsev 2012]; 4.2 mM for L-serine (pH 11.0, 37°C, mutant enzyme N175A) [Tchigvintsev 2012]; 10.6 mM for L-serine (pH 11.0, 37°C, mutant enzyme S122A) [Tchigvintsev 2012]; 10.8 mM for D-glycerate (pH 11.0, 37°C, wild-type enzyme) [Tchigvintsev 2012]; 11 mM for L-serine (pH 11.0, 37°C, mutant enzyme Y219A) [Tchigvintsev 2012]; 12.3 mM for L-serine (pH 11.0, 37°C, mutant enzyme T96A) [Tchigvintsev 2012]; 17.4 mM for methyl 2,2-dimethyl-3-hydroxypropionate (pH 11.0, 37°C, wild-type enzyme) [Tchigvintsev 2012]
kcat in Pseudomonas aeruginosa: 0.4 s-1 for L-serine (pH 11.0, 37°C, mutant enzyme S122A) [Tchigvintsev 2012]; 0.8 s-1 for L-serine (pH 11.0, 37°C, mutant enzyme Y219A) [Tchigvintsev 2012]; 1.4 s-1 for L-serine (pH 11.0, 37°C, mutant enzyme T96A) [Tchigvintsev 2012]; 1.6 s-1 for NAD+ (pH 11.0, 37°C, wild-type enzyme) [Tchigvintsev 2012]; 2.7 s-1 for L-serine (pH 11.0, 37°C, mutant enzyme N175A) [Tchigvintsev 2012]; 5.8 s-1 for D-glycerate (pH 11.0, 37°C, wild-type enzyme) [Tchigvintsev 2012]; 9.6 s-1 for DL-threonine (pH 11.0, 37°C, wild-type enzyme) [Tchigvintsev 2012]; 10.4 s-1 for L-serine (pH 11.0, 37°C, wild-type enzyme) [Tchigvintsev 2012]; 11.6 s-1 for methyl 2,2-dimethyl-3-hydroxypropionate (pH 11.0, 37°C, wild-type enzyme) [Tchigvintsev 2012]
kcat/KM in Pseudomonas aeruginosa: 0.04 mM-1 s-1 for L-serine (pH 11.0, 37°C, mutant enzyme S122A) [Tchigvintsev 2012]; 0.07 mM-1 s-1 for L-serine (pH 11.0, 37°C, mutant enzyme Y219A) [Tchigvintsev 2012]; 0.1 mM-1 s-1 for L-serine (pH 11.0, 37°C, mutant enzyme T96A) [Tchigvintsev 2012]; 0.3 mM-1 s-1 for D-glycerate (pH 11.0, 37°C, wild-type enzyme) [Tchigvintsev 2012]; 0.5 mM-1 s-1 for NAD+ (pH 11.0, 37°C, wild-type enzyme) [Tchigvintsev 2012]; 0.6 mM-1 s-1 for L-serine (pH 11.0, 37°C, mutant enzyme N175A) [Tchigvintsev 2012]; 0.7 mM-1 s-1 for methyl 2,2-dimethyl-3-hydroxypropionate (pH 11.0, 37°C, wild-type enzyme) [Tchigvintsev 2012]; 4 mM-1 s-1 for L-serine (pH 11.0, 37°C, wild-type enzyme) [Tchigvintsev 2012]; 4 mM-1 s-1 for DL-threonine (pH 11.0, 37°C, wild-type enzyme) [Tchigvintsev 2012]
Function in Pseudomonas aeruginosa: metabolism (the enzyme might be involved in serine/threonine degradation. Since growth experiments with various nitrogen and carbon sources (including L-serine) reveal no difference between the Pseudomonas aeruginosa wild-type and PA0743 deletion strains, it is suggested hat this organism might contain other (complementing) serine dehydrogenases) [Tchigvintsev 2012]
Variants in Pseudomonas aeruginosa: D247A (inactive protein) [Tchigvintsev 2012]; K171A (inactive protein) [Tchigvintsev 2012]; K246A (inactive protein) [Tchigvintsev 2012]; N175A (mutant enzyme with very low activity) [Tchigvintsev 2012]; S122A (mutant enzyme with very low activity) [Tchigvintsev 2012]; T96A (mutant enzyme with very low activity) [Tchigvintsev 2012]; W214A (inactive protein) [Tchigvintsev 2012]; Y219A (mutant enzyme with very low activity) [Tchigvintsev 2012]
pH optimum in Pseudomonas aeruginosa: 10-11 [Tchigvintsev 2012]
Temperature optimum in Pseudomonas aeruginosa: 37 °C (assay at) [Tchigvintsev 2012]
Crystal structure in Pseudomonas aeruginosa: two crystal structures of the enzyme are solved at 2.2-2.3 A resolution and reveal an N-terminal Rossmann fold domain connected by a long alpha-helix to the C-terminal all-alpha-domain. The apostructure shows the presence of additional density modeled as HEPES bound in the interdomain cleft close to the predicted catalytic Lys171, revealing the molecular details of the enzyme substrate-binding site. The structure of the enzyme-NAD complex demonstrates that the opposite side of the enzyme active site accommodates the cofactor, which is also bound near Lys171. Crystals of the enzyme are grown at 21C by the hanging drop vapor diffusion method with 0.002 ml of protein sample mixed with an equal volume of the reservoir buffer. The crystals of the wild-type enzyme grew after 1 week in the presence of 4 M ammonium acetate and 0.1 M sodium acetate (pH 5.4). The crystals of the complex of the enzyme with NAD+ are obtained by soaking the crystals in 10 mM NAD+. For diffraction studies, the crystals are stabilized with the crystallization buffer supplemented with 12% ethylene glycol as a cryoprotectant and flash frozen in liquid nitrogen [Tchigvintsev 2012]
Cloning in Pseudomonas aeruginosa: overexpressed in Escherichia coli [Tchigvintsev 2012]
Substrates and products in Pyrobaculum calidifontis: 2-aminomalonate semialdehyde -> 2-aminoacetaldehyde + CO2 (spontaneous) [Yoneda 2018]; 3-hydroxypropionate + NAD+ -> ? + NADH + H+ [Yoneda 2018]; D-serine + NAD+ -> 2-aminoacetaldehyde + CO2 + NADH + H+ (overall reaction, 5% of the relative activity observed with L-serine) [Yoneda 2018]; DL-3-hydroxyisobutyrate + NAD+ -> ? + NADH + H+ [Yoneda 2018]; DL-glycerate + NAD+ -> ? + NADH + H+ [Yoneda 2018]; L-serine + NAD(P)+ -> 2-aminomalonate semialdehyde + NAD(P)H + H+ [Yoneda 2018]; L-serine + NAD+ -> 2-aminoacetaldehyde + CO2 + NADH + H+ (overall reaction, NAD+ is the preferred cofactor) [Yoneda 2018]; L-serine + NADP+ -> 2-aminoacetaldehyde + CO2 + NADPH + H+ (overall reaction, low activity with NADP+) [Yoneda 2018]; modeling of the D-serine and 3-hydroxypropionate molecules into the enzyme's active site. No steric hindrance is observed between D-serine and the side chains of the active site residues. D-serine is placed at the position through interactions similar to the L-serine binding model. The C3 hydrogen of D-serine is located at the same position as that of L-serine. This may explain the high reactivity toward D-serine exhibited by Pyrobaculum calidifontis L-SerDH [Yoneda 2018]
Cofactors in Pyrobaculum calidifontis: both NAD+ and NADP+ are capable of serving as cofactors for the enzyme, but the reaction rate with NADP+ is 7.9% of that observed with NAD+ with L-serine as substrate. Deamido-NAD+ is not able to serve as cofactor. Cofactor binding mechanism, overview [Yoneda 2018]; NAD+ [Yoneda 2018]; NADH [Yoneda 2018]; NADP+ [Yoneda 2018]; NADPH [Yoneda 2018]
Metals and ions in Pyrobaculum calidifontis: the enzyme activity is unaffected by 1 mM of LiSO4, MgCl2, MnCl2, CaCl2, NiCl2, CoCl2, BaCl2, CuSO4, and ZnCl2 [Yoneda 2018]
Activators (+) in Pyrobaculum calidifontis: the enzyme activity is unaffected by 1 mM of EDTA, iodoacetic acid, and L-(+)-tartaric acid [Yoneda 2018]
Inhibitors (-) in Pyrobaculum calidifontis: CdSO4 (21% inhibition at 1 mM) [Yoneda 2018]; D-cysteine (59.2% inhibition at 1 mM) [Yoneda 2018]; HgCl2 (31.6% inhibition at 1 mM) [Yoneda 2018]; L-cysteine (53.3% inhibition at 1 mM) [Yoneda 2018]; the enzyme activity is unaffected by 1 mM of EDTA, LiSO4, MgCl2, MnCl2, CaCl2, NiCl2, CoCl2, BaCl2, CuSO4, ZnCl2, iodoacetic acid, and L-(+)-tartaric acid [Yoneda 2018]; NADP+ (92.2% inhibition at 1 mM) [Yoneda 2018]
KM in Pyrobaculum calidifontis: Michaelis-Menten type kinetics [Yoneda 2018]; 0.033 mM for NADP+ (pH 10.0, 50°C, recombinant wild-type enzyme) [Yoneda 2018]; 0.38 mM for NAD+ (pH 10.0, 50°C, recombinant wild-type enzyme) [Yoneda 2018]; 2.16 mM for DL-glycerate (pH 10.0, 50°C, recombinant wild-type enzyme) [Yoneda 2018]; 4.33 mM for L-serine (pH 10.0, 50°C, recombinant wild-type enzyme) [Yoneda 2018]; 6.09 mM for D-serine (pH 10.0, 50°C, recombinant wild-type enzyme) [Yoneda 2018]; 34.57 mM for DL-3-hydroxyisobutyrate (pH 10.0, 50°C, recombinant wild-type enzyme) [Yoneda 2018]; 69.04 mM for 3-hydroxypropionate (pH 10.0, 50°C, recombinant wild-type enzyme) [Yoneda 2018]
Specific activity in Pyrobaculum calidifontis: 3.48 µmol/min/mg (purified recombinant wild-type enzyme, pH 10.0, 50°C) [Yoneda 2018]
Function in Pyrobaculum calidifontis: catalytic domain fold of the Pyrobaculum calidifontis enzyme shows similarity with that of Pseudomonas aeruginosa L-SerDH, but the active site structure significantly differs between the two enzymes. Based on the structure of the tartrate, L- and D-serine and 3-hydroxypropionate molecules are modeled into the active site and the substrate binding modes are estimated. The wide cavity at the substrate binding site is likely responsible for the high reactivity of the enzyme toward both L- and D-serine enantiomers. Analysis of the substrate binding mechanism of L-SerDH, and detailed enzyme structure analysis, overview [Yoneda 2018]; physiological function (L-serine 3-dehydrogenase acts at the beta-carbon (C3) position of L-serine. The product of this reaction is supposed to be 2-aminomalonate semialdehyde, which nonenzymatically decomposes into 2-aminoacetaldehyde and CO2) [Yoneda 2018]
Variants in Pyrobaculum calidifontis: K170M (site-directed mutagenesis) [Yoneda 2018]
Subunits in Pyrobaculum calidifontis: homodimer (2 * 27000, recombinant enzyme, SDS-PAGE) [Yoneda 2018]
Molecular weight in Pyrobaculum calidifontis: 51000 Da (recombinant enzyme, gel filtration) [Yoneda 2018]
pH optimum in Pyrobaculum calidifontis: 10 (assay at) [Yoneda 2018]
Temperature optimum in Pyrobaculum calidifontis: 50 °C (assay at) [Yoneda 2018]
Thermal stability in Pyrobaculum calidifontis: 100 °C (recombinant enzyme, no loss of activity is observed by incubation for 30 min at temperatures up to 100°C) [Yoneda 2018]
Crystal structure in Pyrobaculum calidifontis: purified recombinant wild-type and mutant enzymes in complex with NADP+/sulfate ion and with NADP+/L-tartrate (substrate analogue), sitting-drop vapor diffusion method, mixing of 0.001 ml of 13 mg/mL protein in 10 mM Tris-HCl, pH 8.0, 200 mM NaCl, and 5 mM 2-mercaptoethanol, with 0.001 ml of mother liquor containing 30% w/v PEG 2000 MME, 0.2 M ammonium sulfate, and 100 mM acetate buffer, pH 4.6, for complex crystals 0.5 mM NADP+ is added to the protein solution, soaking of the crystals in mother liquor containing 0.45 M L-(+)-tartaric acid for 10 min, X-ray diffraction structure determination and analysis at 1.18 and 1.57 A resolution, respectively. Based on the model of the selenomethionyl enzyme (PDB entry, 3W6U), the structure of the NADP+/ sulfate ion-bound and NADP+/ tartrate-bound enzymes is determined using the molecular replacement method, modeling [Yoneda 2018]
Cloning in Pyrobaculum calidifontis: recombinant overexpression of His-tagged and selenomethionyl-labeled wild-type and mutant enzymes in Escherichia coli strain BL21(DE3) codon plus RIPL, expression of the enzyme from the L-SerDH-pET-15b plasmid (pET0699) in a modified M9 medium containing selenomethionine [Yoneda 2018]
Purification in Pyrobaculum calidifontis: recombinant His-tagged and selenomethionyl-labeled wild-type and mutant enzymes from Escherichia coli strain BL21(DE3) codon plus RIPL by nickel affinity chromatography, removal of the first 17 amino acids of the N-terminal region of the His-tagged enzyme by thrombin [Yoneda 2018]

Enzyme: EC 1.1.1.387: L-serine 3-dehydrogenase (NAD+).
Synonyms: L-SerDH, L-serine 3-dehydrogenase, L-serine dehydrogenase, NAD+-dependent L-serine dehydrogenase, PA0743
BRENDA pathways: serine metabolism
KEGG pathways: Biosynthesis of secondary metabolites; Glycine, serine and threonine metabolism; Glyoxylate and dicarboxylate metabolism; Methane metabolism; Microbial metabolism in diverse environments
MetaCyc pathways: L-serine biosynthesis II; formaldehyde assimilation I (serine pathway); photorespiration I; photorespiration II; photorespiration III
Protein in Pseudomonas aeruginosa: PA0743 (Q9I5I6) [Tchigvintsev 2012]
Names used in Pseudomonas aeruginosa: NAD+-dependent L-serine dehydrogenase [Tchigvintsev 2012]; PA0743 [Tchigvintsev 2012]
Protein in Pyrobaculum calidifontis: studied in [Yoneda 2018]
Names used in Pyrobaculum calidifontis: L-SerDH [Yoneda 2018]; L-serine 3-dehydrogenase [Yoneda 2018]; L-serine dehydrogenase [Yoneda 2018]

References:
[Tchigvintsev 2012] Tchigvintsev, A.; Singer, A.; Brown, G.; Flick, R.; Evdokimova, E.; Tan, K.; Gonzalez, C.F.; Savchenko, A.; Yakunin, A.F. Biochemical and structural studies of uncharacterized protein PA0743 from Pseudomonas aeruginosa revealed NAD+-dependent L-serine dehydrogenase (2012), J. Biol. Chem., 287, 1874-1883.
[Yoneda 2018] Yoneda, K.; Sakuraba, H.; Araki, T.; Ohshima, T. Crystal structure of the NADP+ and tartrate-bound complex of L-serine 3-dehydrogenase from the hyperthermophilic archaeon Pyrobaculum calidifontis (2018), Extremophiles, 22, 395-405 .